LINC00552 (Homo sapiens): relations recorded in Comparative Toxicogenomics Database

LINC00552 is affected by valproic acid [PMID 29154799].